phenylpropanoids methylation (ice plant) (part 1 of 3)

Organisms with evidence: Mesembryanthemum crystallinum
Source: PlantCyc 17.0

Reaction steps (part 1 of 3):
1. S-adenosyl-L-methionine + quercetagetin => patuletin + S-adenosyl-L-homocysteine + H+ (EC 2.1.1; RXN-13900)
   enzyme: quercetagetin 6O-methyltransferase [Mesembryanthemum crystallinum], encoded by G-27147; activated by Co2+, Zn2+, Mg2+, Ca2+; inhibited by Cu2+; evidence: PMID 12941960, 18342334. Note: The cDNA encoding for a cation (Mg2+) dependent phenylpropanoid and flavonoid O-methyltransferase (PFOMT) was identified by screening a cDNA library generated from irradiated leaves of Mesembryanthemum crystallinum using the caffeoyl-CoA OMT (CCoAOMT) from Stellaria longipes as probe. The gene was recombinant expressed in E. coli, partially purified and catalytic properties of the enzyme determined. Both partially purified native PFOMT and partially purified heterologous PFOMT were functional characterized and confirmed the promiscuous nature of the enzyme(s) with regard to substrate specificity which distinguishes PFOMT from the other members of the more substrate specific class I OMT's. It could be demonstrated that the recombinant PFOMT catalyzed single as well as dual O-methylation(s) with alternating regio-specificity in dependence on the substrates. However, PFOMT catalyzed O-methylation was restricted to the meta-position of aromatic vicinal dihydroxy groups. PFOMT catalyzed the single O-methylation of the flavonoid quercetin to yield isorhamnetin as well as the phenylpropanoids trans-caffeate, 1-O-caffeoyl-β-D-glucose and caffeoyl-CoA to form ferulate, 1-O-feruloyl-β-D-glucose and feruloyl-CoA, respectively. Especially the O-methylation of 1-O-caffeoyl-β-D-glucose is very unique and had not yet been reported. Furthermore, PFOMT catalyzed dual sequential O-methylations of the flavonoids quercetagetin, myricetin and gossypetin generating quercetagetin 3',6-dimethyl ether, syringetin and gossypetin 3',8-dimethyl ether via corresponding monomethylated intermediates which is also a unique feature of the PFOMT compared to other class I OMT's. The PFOMT has been suggested to form a subclade within the class I OMT's based on its broad substrate acceptance and phylogenetic analysis. Using site-directed mutagenesis, in silico docking experiments and crystalized PFOMT the reason behind the broad substrate range catalyzed by the dimeric PFOMT was found to lay in the structure of the N-terminus and a variable loop near the C-terminus. Only small changes in these two regions transformed the broad substrate specificity of the PFOMT into the narrow substrate specificity of a CCoAOMT.
   enzyme: quercetagetin 6-O-methyltransferase [Rudbeckia hirta], gene not recorded (protein flavonol 6-O-methyltransferase); evidence: PMID 19477473. Note: The activity of a O-methyltransferase that specifically methylated the 6-position (A-ring) of quercetagetin yielding patuletin as a major product was identified in crude extracts from Rudbeckia hirta. Whether or not this reaction and the subsequent methylation of patuletin forming eupatolitin is catalyzed by two or one O-methyltransferases remains to be shown. The 6-O-methyltransferase activity in the crude extract was detected when 14C-labeled S-adenosyl-L-methionine was fed to resolve the radiolabeled products. The highest activity of the O-methyltransferase was measured in the latest anthesis stage with activities twice as high in the base as in the apical part of the petals.
2. S-adenosyl-L-methionine + patuletin => quercetagetin 3',6-dimethyl ether + S-adenosyl-L-homocysteine + H+ (EC 2.1.1; RXN-15534)
   enzyme: patuletin 3'-O-methyltransferase [Mesembryanthemum crystallinum], encoded by G-27147; activated by Co2+, Mg2+, Zn2+, Ca2+; inhibited by Cu2+; evidence: PMID 12941960, 18342334. Note: The cDNA encoding for a cation (Mg2+) dependent phenylpropanoid and flavonoid O-methyltransferase (PFOMT) was identified by screening a cDNA library generated from irradiated leaves of Mesembryanthemum crystallinum using the caffeoyl-CoA OMT (CCoAOMT) from Stellaria longipes as probe. The gene was recombinant expressed in E. coli, partially purified and catalytic properties of the enzyme determined. Both partially purified native PFOMT and partially purified heterologous PFOMT were functional characterized and confirmed the promiscuous nature of the enzyme(s) with regard to substrate specificity which distinguishes PFOMT from the other members of the more substrate specific class I OMT's. It could be demonstrated that the recombinant PFOMT catalyzed single as well as dual O-methylation(s) with alternating regio-specificity in dependence on the substrates. However, PFOMT catalyzed O-methylation was restricted to the meta-position of aromatic vicinal dihydroxy groups. PFOMT catalyzed the single O-methylation of the flavonoid quercetin to yield isorhamnetin as well as the phenylpropanoids trans-caffeate, 1-O-caffeoyl-β-D-glucose and caffeoyl-CoA to form ferulate, 1-O-feruloyl-β-D-glucose and feruloyl-CoA, respectively. Especially the O-methylation of 1-O-caffeoyl-β-D-glucose is very unique and had not yet been reported. Furthermore, PFOMT catalyzed dual sequential O-methylations of the flavonoids quercetagetin, myricetin and gossypetin generating quercetagetin 3',6-dimethyl ether, syringetin and gossypetin 3',8-dimethyl ether via corresponding monomethylated intermediates which is also a unique feature of the PFOMT compared to other class I OMT's. The PFOMT has been suggested to form a subclade within the class I OMT's based on its broad substrate acceptance and phylogenetic analysis. Using site-directed mutagenesis, in silico docking experiments and crystalized PFOMT the reason behind the broad substrate range catalyzed by the dimeric PFOMT was found to lay in the structure of the N-terminus and a variable loop near the C-terminus. Only small changes in these two regions transformed the broad substrate specificity of the PFOMT into the narrow substrate specificity of a CCoAOMT.
3. S-adenosyl-L-methionine + gossypetin => H+ + S-adenosyl-L-homocysteine + 3,3',4',5,7-pentahydroxy-8-methoxyflavone (EC 2.1.1.88; 2.1.1.88-RXN)
   enzyme: gossypetin 8-O-methyltransferase [Mesembryanthemum crystallinum], encoded by G-27147; activated by Ca2+, Mg2+, Co2+, Zn2+; inhibited by Cu2+; evidence: PMID 12941960, 18342334. Note: The cDNA encoding for a cation (Mg2+) dependent phenylpropanoid and flavonoid O-methyltransferase (PFOMT) was identified by screening a cDNA library generated from irradiated leaves of Mesembryanthemum crystallinum using the caffeoyl-CoA OMT (CCoAOMT) from Stellaria longipes as probe. The gene was recombinant expressed in E. coli, partially purified and catalytic properties of the enzyme determined. Both partially purified native PFOMT and partially purified heterologous PFOMT were functional characterized and confirmed the promiscuous nature of the enzyme(s) with regard to substrate specificity which distinguishes PFOMT from the other members of the more substrate specific class I OMT's. It could be demonstrated that the recombinant PFOMT catalyzed single as well as dual O-methylation(s) with alternating regio-specificity in dependence on the substrates. However, PFOMT catalyzed O-methylation was restricted to the meta-position of aromatic vicinal dihydroxy groups. PFOMT catalyzed the single O-methylation of the flavonoid quercetin to yield isorhamnetin as well as the phenylpropanoids trans-caffeate, 1-O-caffeoyl-β-D-glucose and caffeoyl-CoA to form ferulate, 1-O-feruloyl-β-D-glucose and feruloyl-CoA, respectively. Especially the O-methylation of 1-O-caffeoyl-β-D-glucose is very unique and had not yet been reported. Furthermore, PFOMT catalyzed dual sequential O-methylations of the flavonoids quercetagetin, myricetin and gossypetin generating quercetagetin 3',6-dimethyl ether, syringetin and gossypetin 3',8-dimethyl ether via corresponding monomethylated intermediates which is also a unique feature of the PFOMT compared to other class I OMT's. The PFOMT has been suggested to form a subclade within the class I OMT's based on its broad substrate acceptance and phylogenetic analysis. Using site-directed mutagenesis, in silico docking experiments and crystalized PFOMT the reason behind the broad substrate range catalyzed by the dimeric PFOMT was found to lay in the structure of the N-terminus and a variable loop near the C-terminus. Only small changes in these two regions transformed the broad substrate specificity of the PFOMT into the narrow substrate specificity of a CCoAOMT.
   enzyme: gossypetin 8-O-methyltransferase [Lotus corniculatus], gene not recorded (protein 8-hydroxyflavonol 8-O-methyltransferase); activated by Mg2+, magnesium dichloride; inhibited by EDTA; evidence: PMID 4076180. Note: The enzymatic activity of an 8-hydroxyflavonol 8-O-methyltransferase was identified in flower buds of Lotus corniculatus. The best substrate for the enzyme was gossypetin (100%) but 8-hydroxykaempferol (65%) was likewise accepted by the strict position-specific flavonol-O-methyltransferase. The enzyme was purified to homogeneity and characterized in vitro with regard to catalytic properties and conditions. The formed 3,3',4',5,7-pentahydroxy-8-methoxyflavone and 8-methoxykaempferol were also found as natural pigments in the tissues of Lotus. The reaction modus based on product inhibition pattern was determined as steady-state, ordered bi-bi mechanism where gossypetin was bound before S-adenosyl-L-methionine and 3,3',4',5,7-pentahydroxy-8-methoxyflavone released together with S-adenosyl-L-homocysteine.
4. S-adenosyl-L-methionine + 3,3',4',5,7-pentahydroxy-8-methoxyflavone => gossypetin 3',8-dimethyl ether + S-adenosyl-L-homocysteine + H+ (EC 2.1.1; RXN-15536)
   enzyme: gossypetin 8-methyl ester 3'-O-methyltransferase [Mesembryanthemum crystallinum], encoded by G-27147; activated by Mg2+, Zn2+, Ca2+, Co2+; inhibited by Cu2+; evidence: PMID 12941960, 18342334. Note: The cDNA encoding for a cation (Mg2+) dependent phenylpropanoid and flavonoid O-methyltransferase (PFOMT) was identified by screening a cDNA library generated from irradiated leaves of Mesembryanthemum crystallinum using the caffeoyl-CoA OMT (CCoAOMT) from Stellaria longipes as probe. The gene was recombinant expressed in E. coli, partially purified and catalytic properties of the enzyme determined. Both partially purified native PFOMT and partially purified heterologous PFOMT were functional characterized and confirmed the promiscuous nature of the enzyme(s) with regard to substrate specificity which distinguishes PFOMT from the other members of the more substrate specific class I OMT's. It could be demonstrated that the recombinant PFOMT catalyzed single as well as dual O-methylation(s) with alternating regio-specificity in dependence on the substrates. However, PFOMT catalyzed O-methylation was restricted to the meta-position of aromatic vicinal dihydroxy groups. PFOMT catalyzed the single O-methylation of the flavonoid quercetin to yield isorhamnetin as well as the phenylpropanoids trans-caffeate, 1-O-caffeoyl-β-D-glucose and caffeoyl-CoA to form ferulate, 1-O-feruloyl-β-D-glucose and feruloyl-CoA, respectively. Especially the O-methylation of 1-O-caffeoyl-β-D-glucose is very unique and had not yet been reported. Furthermore, PFOMT catalyzed dual sequential O-methylations of the flavonoids quercetagetin, myricetin and gossypetin generating quercetagetin 3',6-dimethyl ether, syringetin and gossypetin 3',8-dimethyl ether via corresponding monomethylated intermediates which is also a unique feature of the PFOMT compared to other class I OMT's. The PFOMT has been suggested to form a subclade within the class I OMT's based on its broad substrate acceptance and phylogenetic analysis. Using site-directed mutagenesis, in silico docking experiments and crystalized PFOMT the reason behind the broad substrate range catalyzed by the dimeric PFOMT was found to lay in the structure of the N-terminus and a variable loop near the C-terminus. Only small changes in these two regions transformed the broad substrate specificity of the PFOMT into the narrow substrate specificity of a CCoAOMT.
5. S-adenosyl-L-methionine + myricetin => H+ + laricitrin + S-adenosyl-L-homocysteine (EC 2.1.1.267; RXN-8451)
   enzyme: myricetin 3'-O-methyltransferase [Mesembryanthemum crystallinum], encoded by G-27147; activated by Zn2+, Mg2+, Ca2+, Co2+; inhibited by Cu2+; evidence: PMID 12941960, 18342334. Note: The cDNA encoding for a cation (Mg2+) dependent phenylpropanoid and flavonoid O-methyltransferase (PFOMT) was identified by screening a cDNA library generated from irradiated leaves of Mesembryanthemum crystallinum using the caffeoyl-CoA OMT (CCoAOMT) from Stellaria longipes as probe. The gene was recombinant expressed in E. coli, partially purified and catalytic properties of the enzyme determined. Both partially purified native PFOMT and partially purified heterologous PFOMT were functional characterized and confirmed the promiscuous nature of the enzyme(s) with regard to substrate specificity which distinguishes PFOMT from the other members of the more substrate specific class I OMT's. It could be demonstrated that the recombinant PFOMT catalyzed single as well as dual O-methylation(s) with alternating regio-specificity in dependence on the substrates. However, PFOMT catalyzed O-methylation was restricted to the meta-position of aromatic vicinal dihydroxy groups. PFOMT catalyzed the single O-methylation of the flavonoid quercetin to yield isorhamnetin as well as the phenylpropanoids trans-caffeate, 1-O-caffeoyl-β-D-glucose and caffeoyl-CoA to form ferulate, 1-O-feruloyl-β-D-glucose and feruloyl-CoA, respectively. Especially the O-methylation of 1-O-caffeoyl-β-D-glucose is very unique and had not yet been reported. Furthermore, PFOMT catalyzed dual sequential O-methylations of the flavonoids quercetagetin, myricetin and gossypetin generating quercetagetin 3',6-dimethyl ether, syringetin and gossypetin 3',8-dimethyl ether via corresponding monomethylated intermediates which is also a unique feature of the PFOMT compared to other class I OMT's. The PFOMT has been suggested to form a subclade within the class I OMT's based on its broad substrate acceptance and phylogenetic analysis. Using site-directed mutagenesis, in silico docking experiments and crystalized PFOMT the reason behind the broad substrate range catalyzed by the dimeric PFOMT was found to lay in the structure of the N-terminus and a variable loop near the C-terminus. Only small changes in these two regions transformed the broad substrate specificity of the PFOMT into the narrow substrate specificity of a CCoAOMT.
   enzyme: myricetin 3'-O-methyltransferase [Oryza sativa], encoded by ROMT-9 (Os08g0157500); evidence: PMID 8651913, 16412485, 26082402, 17943312. Note: The ROMT-9 gene of rice was the second rice O-methyltransferase (OMT)-encoding gene to be characterized, after the NOMT gene, which encodes EC 2.1.1.232, naringenin 7-O-methyltransferase and participates in sakuranetin biosynthesis. The ROMT-9 gene was one of 19 genes containing a class 2 OMT domain found in the rice genome. It has the same binding site as EC 2.1.1.68, caffeate O-methyltransferase from Medicago sativa except for one amino-acid difference, an L-valine instead of an L-isoleucine. The gene was expressed in root, stem and leaf tissue. The gene was amplified from cDNA with a His6 tag and expressed in Escherichia coli, and the recombinant protein was purified to near homogeneity. Incubation of the purified protein with several substrates showed that it methylated 3'-hydroxylated flavonoids, including the flavanols (-)-catechin, myricetin and (+)-taxifolin, the flavanone (2S)-eriodictyol, and the flavones quercetin and luteolin, but not on flavonoids that lacked a 3'-OH group. Analysis of the products confirmed that they were methylated on the 3'-OH group. Kinetic analysis determined that the enzyme prefers flavonol or flavone to flavanone substrates. The enzyme was also unable to act on tamarixetin, (a quercetin derivative with a 4' methoxy group), but could act on rhamnetin (a quercetin derivative with a 7-methoxy group). In that study it was reported that the enzyme could transfer only one methyl group to myricetin (which also contains a 5'-OH group) and could not produce further methylation in other positions ad thus the enzyme was defined as a flavonoid 3'-O-methyltransferase. A subsequent study determined that ROMT-9 participates in tricin biosynthesis in rice. A rice T-DNA insertion mutant for ROMT-9 showed 46% reduction in tricin accumulation compared with the wild-type, while luteolin and selgin were increased by 6 and 9.5 times, respectively. Interestingly, incubation of the purified methyltransferase with selgin resulted in its conversion to tricin, suggesting that ROMT-9 also has 5'-hydroxylase activity, contradictory to the previous report. However, it is possible that other methyltransferases are responsible for the 5'-hydroxylation reaction, as both ROMT-15 and -ROMT-17were reported to hydroxylate myricetin and tricetin on both the 3' and the 5' hydroxyl groups. EC 2.1.1.267, flavonoid 3′,5′-methyltransferase
   enzyme: myricetin O-methyltransferase [Catharanthus roseus], encoded by CrOMT2; evidence: PMID 12482447. Note: The enzyme catalyzing the 3'- and 5'-methylation of the B-ring in myricetin to form syringetin via laricitrin has been isolated from cell suspension cultures of Catharanthus roseus. The molecular function was confirmed through recombinant expression of the enzyme in E. coli. The enzyme, i.e. myricetin O-methyltransferase catalyzed two successive O-methylations of the same substrate, which is not commonly found among methyltransferases. Beside myricetin its dihydro-derivative dihydromyricetin was also accepted as substrate and successively O-methylated at the 3'-and 5'-position.
   enzyme: myricetin 3'-O-methyltransferase [Oryza sativa], encoded by ROMT-15; evidence: PMID 16412485, 17943312. Note: The ROMT-15 gene was one of 19 genes an O-methyltransferase (OMT) domain found in the rice genome. It was one of only two class I OMTs, which resemble EC 2.1.1.104, caffeoyl-CoA O-methyltransferase. Real-time PCR showed that the gene was expressed in stem and roots more than in other tissues. The gene was later cloned with as a glutathione S-transferase (GST) tag and expressed in Escherichia coli, and the recombinant protein was purified. Assays with potential substrates showed that the enzyme was active with both trans-caffeoyl-CoA and flavonoids. had the highest activity with 7,8-dihydroxyflavone, followed by myricetin, trans-caffeoyl-CoA, luteolin, tricetin, and 5-hydroxyferulate. The enzyme could not utilize the flavanones (2S)-naringenin, (+)-taxifolin and (2S)-eriodictyol, the flavone apigenin, and the flavonol kaempferol, suggesting that 2,3-double bond and hydroxyl groups at positions 3' and 4' are both required for catalytic activity. When acting on most flavonoids, the enzyme catalyzed a 3'-hydroxylation. However, after acting on tricetin and on myricetin, forming selgin and laricitrin, respectively, the enzyme catalyzed the 5'-hydroxylation of the prduct, forming tricin and syringetin, respectively. This activity is known as EC 2.1.1.175, tricin synthase. Unlike the wheat enzyme EC 2.1.1.169, tricetin 3′,4′,5′-O-trimethyltransferase, the enzyme did not catalyze a third hydroxylation reaction on tricin. The activity of the enzyme is metal-dependent, and Mg2+ is the best cation for catalytic activity, followed by Co2+ and Mn2+.
   enzyme: myricetin 3'-O-methyltransferase [Solanum habrochaites], encoded by MOMT1; evidence: PMID 21343428. Note: Utilizing a bioinformatics approach by screening a trichome EST library from secreting and storage glands of Solanum habrochaites a flavonol 3'/5'-methyltransferase (MOMT1) was identified and biochemically characterized. The cDNA encoding the flavonol 3'/5'-methyltransferase was expressed in Escherichia coli, purified to near homogeneity and its catalytic data obtained in assays with a collection of non-methylated and partially methylated flavonols. MOMT1 was able to methylate the 3'-position of myricetin to form laricitrin and further methylate the 5'-position of laricitrin yielding syringetin. In addition MOMT1 from Solanum habrochaites catalyzed the 3'-position of quercetin forming isorhamnetin, 3-O-methylquercetin to generate 3,3'-dimethylquercetin and rhamnetin yielding 7,3'-dimethylquercetin. However, MOMT1 did not methylate kaempferol or derivatives thereof confirming the classification as 3'/5'-methyltransferase. The flavonol 3'/5'-methyltransferase was active without Mg2+ or Mn2+. MOMT1 was only found in trichomes of Solanum habrochaites and was 3 to 12 fold higher expressed in secreting glands (type 1/4 glands) than in storage glands (type 6 glands).
   enzyme: myricetin 3'-O-methyltransferase [Arabidopsis thaliana], encoded by OMT1 (AT5G54160); evidence: PMID 10700397, 12777055. Note: This enzyme has been shown to act as a 3'-O-methyltransferase on a variety of substrates, based both on in vitro assays and mutant phenotypes. The substrates characterized to date are quercetin [PMID 10700397, 12777055], myricetin, and caffeic acid, 5-OH-ferulic acid, 5-OH-coniferaldehyde, and 5-OH-coniferyl alcohol. Another papers identifies the enzyme as a flavonol 3'-methyltransferase.

Identifier: PWY-7498
Pathway class: Metabolic Clusters; Phenylpropanoid Derivative Biosynthesis
Expected taxonomic range: Viridiplantae
References: PMID 11459845, 15013769, 10570827, 18342334, 12941960

Summary:
The common ice plant (Mesembryanthemum crystallinum), a member of the Aizoaceae family in the order Caryophyllales has been studied with focus on its unique phenylpropanoid metabolism. The Caryophyllales often substitute the chromophoric anthocyanins with betacyanins as fruit and flowers pigments (see for instance betacyanin biosynthesis). Under high intensity irradiation and exposure to UV a variety of methylated and glucosylated flavonol conjugates and feruloylglucose accumulate in bladder cells of young and epidermal cells of mature leaves [PMID 10570827]. The ice plant has also received attention due to the chemopreventive effects of Mesembryanthemum plant extracts on colon carcinogenesis in animal cancer tests. Utilizing a cDNA library obtained from irradiated leaves of Mesembryanthemum crystallinum a multi-specific O-methyltransferase has been identified and characterized which probably contributes in vivo to the observed diversity of methylated phenylpropanoids. The penylpropanoid and flavonoid O-methyltransferase (PFOMT) has been shown to specifically methylate the meta-position of aromatic vicinal dihydroxy groups covering a broad range of phenylpropanoids from cinnamic acids and respective CoA and glucosylated derivatives to a number of flavonoids including flavonols, flavones and flavanones which maintained the structure of vicinal dihydroxy groups [PMID 12941960]. The PFOMT belongs to the class I of OMT's which are characterized by cation (Mg2+) dependence and high substrate specificity, properties which are shared throughout the OMT's of this class between animals and plants [PMID 11459845]. In order to elaborate on the deviating catalytic behavior of the ice plant O-methyltransferase the PFOMT has been crystallized and studied in more detail using site-directed mutagenesis and in silico docking experiments. This research revealed the structure of the N-terminus and a variable loop near the C-terminus as the probable reason for the substrate promiscuity of PFOMT. The importance of the N-terminus for regiospecificity and catalytic properties of plant O-methyltransferase had already been reported [PMID 15013769]. Only small changes in these two regions (N- and C-terminus) transformed the broad substrate specificity of the PFOMT into the narrow substrate specificity of a CCoAOMT [PMID 18342334].
